Organism: Caldicellulosiruptor bescii (strain ATCC BAA-1888 / DSM 6725 / KCTC 15123 / Z-1320) (Anaerocellum thermophilum)

Member: Pyridoxal 5'-phosphate synthase subunit PdxT, gene pdxT (Athe_1908), UniProt B9MKY8, EC 4.3.3.6, 3.5.1.2
  aldehydo-D-ribose 5-phosphate + D-glyceraldehyde 3-phosphate + L-glutamine = pyridoxal 5'-phosphate + L-glutamate + phosphate + 3 H2O + H(+) [RHEA:31507]
  L-glutamine + H2O = L-glutamate + NH4(+) [RHEA:15889]
  Evidence for the pathway: by sequence model

Pathway: pyridoxal 5'-phosphate biosynthesis (cofactor biosynthesis) in Caldicellulosiruptor bescii (strain ATCC BAA-1888 / DSM 6725 / KCTC 15123 / Z-1320) (Anaerocellum thermophilum).
